Regulated entity: GRIK5
Type: protein
Organism: Homo sapiens
Identifier: Q16478
Protein name: Glutamate receptor ionotropic, kainate 5

Curated causal relations that act on it:
glutamic acid (small molecule) up-regulates the activity of GRIK5 by chemical activation.
  Evidence (PMID 27586965; Homo sapiens): Glutamate is the major excitatory neurotransmitter in the mammalian central nervous system (CNS) and exerts its biological activity through a variety of receptors. Glutamate receptors (GluRs) are divided into two major classes on the basis of the mechanism by which they relay their signal: the ionotropic glutamate receptors (iGluRs), which are ligand-gated cation channels, and the metabotropic glutamate receptors (mGluRs) that are G protein-coupled receptors